# intraflagellar transport protein 88
KEGG ortholog K16474
Symbol: IFT88

Functional classification
KEGG Orthology (KO) > Brite Hierarchies > Protein families: signaling and cellular processes > Cilium and associated proteins
Cilium and associated proteins > Primary cilia and associated proteins > Intraflagellar transport (IFT) complex B1

Genes in model organisms
Homo sapiens (human): IFT88
Mus musculus (house mouse): Ift88
Drosophila melanogaster (fruit fly): nompB
Caenorhabditis elegans (nematode): osm-5
Rattus norvegicus (rat): Ift88
Danio rerio (zebrafish): ift88

References
Robert A et al. The intraflagellar transport component IFT88/polaris is a centrosomal protein regulating G1-S transition in non-ciliated cells. J Cell Sci 120:628-37 (2007) doi:10.1242/jcs.03366
Pazour GJ et al. Chlamydomonas IFT88 and its mouse homologue, polycystic kidney disease gene tg737, are required for assembly of cilia and flagella. J Cell Biol 151:709-18 (2000) doi:10.1083/jcb.151.3.709
